MNXR143057: D O Phosphoserine exchange

Reaction: O-phospho-D-serine (MNXM4752) [side 1] = O-phospho-D-serine (MNXM4752) [side 2]
Mass and charge balanced. Transport between compartments.
Compounds:
- O-phospho-D-serine (MNXM4752; chebi:58680), C3H6NO6P, charge -2, SMILES [NH3+][C@H](COP(=O)([O-])[O-])C(=O)[O-]

The same reaction in each source database:
- BiGG EX_pser__D_e (D O Phosphoserine exchange): D-O-Phosphoserine [model boundary] = D-O-Phosphoserine [extracellular]
